Curated chemical-gene interactions, Comparative Toxicogenomics Database
Organism: Homo sapiens

The compound results in increased activity of protein:
- CHRNA7 (PMID 39393466)

The compound results in increased activity of protein mutant form:
- CHRNA7 (PMID 39393466)

Compound: flupyradifurone (MeSH C000606086)
